MNXR184992: reaction in the MetaNetX namespace

Reaction: Salicyl-NRPS + diphosphate + AMP = ATP + salicylate + ACP
Not balanced or not checked.
Compounds:
- Salicyl-NRPS (MNXM1091378; seedM:cpd36295), C21H30N3O10PS*2, charge 0, SMILES [*][NH2+][C@@H](COP(=O)([O-])OCC(C)(C)[C@@H](O)C(=O)NCCC(=O)NCCSC(=O)C1=CC=CC=C1O)C([*])=O
- diphosphate (MNXM11; chebi:33019), HO7P2, charge -3, SMILES [H]OP(=O)([O-])OP(=O)([O-])[O-]
- AMP (MNXM728294; chebi:456215), C10H12N5O7P, charge -2, SMILES NC1=NC=NC2=C1N=CN2[C@@H]1O[C@H](COP(=O)([O-])[O-])[C@@H](O)[C@H]1O
- ATP (MNXM3; chebi:30616), C10H12N5O13P3, charge -4, SMILES NC1=NC=NC2=C1N=CN2[C@@H]1O[C@H](COP(=O)([O-])OP(=O)([O-])OP(=O)([O-])[O-])[C@@H](O)[C@H]1O
- salicylate (MNXM730078; chebi:30762), C7H5O3, charge -1, SMILES O=C([O-])C1=C(O)C=CC=C1
- ACP (MNXM740696; seedM:cpd11493)

The same reaction in each source database:
- ModelSEED rxn43150: ATP + SALC + ACP = PPi + AMP + Salicyl-NRPS
